serC - Caulobacterales
Caulobacterales, RegPrecise 3

Biological process: Serine biosynthesis
Regulator family: RF00517
Regulator type: RNA regulatory element
Genomes: Caulobacter crescentus CB15 (2 genes); Caulobacter sp. K31 (2 genes); Phenylobacterium zucineum HLK1 (2 genes); Caulobacter segnis ATCC 21756 (2 genes)

Regulated gene orthologs, most conserved first:
- serC (Phosphoserine aminotransferase (EC 2.6.1.52)): 4 of 4 genomes (CC3216, Caul_4468, PHZ_c3273, Cseg_0704)
- serA (D-3-phosphoglycerate dehydrogenase (EC 1.1.1.95)): 4 of 4 genomes (CC3215, Caul_4467, PHZ_c3272, Cseg_0705)
